SynGO synapse annotation of Gda
GO-CAM causal activity model. Organism: Rattus norvegicus.
Rationale: Figure 1: characterization of the Cypin protein. The peptide sequence shown here is a 100% match to the protein GDA (Guanine deaminase, p51-nedasin). Figure 3: GDA/Cypin Interacts with PDZ1 and PDZ2 of PSD-95 through a C-Terminal -SSSV* Consensus Sequence Figure 4: GDA/Cypin is co-enriched with DLG1-4 in synaptic membrane fractions prepared from rat brain. Figure 5: GDA/Cypin localizes to both pre- and postsynaptic sites in cortical neurons, as shown by immuno-EM. "Though PSDs are occasionally coated with the peroxidase label, cypin immunoreactivity often occurs only in the dendritic shaft and neck of the spine and is typically excluded from the spine head and PSD (Figure 6A) ... Within axons, cypin is concentrated at the synaptic terminals, and the reaction product is often seen coating synaptic vesicles (Figure 6C). This is consistent with subcellular fractionation, which shows that cypin is expressed both pre- and postsynaptically.". Experimental description: "For electron microscopy, rats were ..." antibody; Immunizing rabbits with a full-length GST-cypin fusion protein generated the polyclonal antiserum to cypin.
Gene products: Gda

Annotated activities:
1. activity of Gda [cell-free assay, direct assay, electron microscopy, immunodetection assay, over expression analysis: PMID 10595517]
   occurs in: postsynaptic cytosol [PMID 10595517]